Defa20 (MGI:MGI:1915259)
GO-CAM causal activity model. Organism: Mus musculus.

Annotated activities:
- Defa20 has no recorded molecular function [no data found: GO_REF:0000015]
- Defa20 acts causally upstream of or within antibacterial humoral response [direct assay: PMID 21041494]
Other statements:
- Defa20 (located in extracellular region) [direct assay: PMID 21041494]